Organism: Caulobacter vibrioides (strain ATCC 19089 / CIP 103742 / CB 15) (Caulobacter crescentus)

Sub-pathway: L-methionine from L-homocysteine (MetE route)
Step 1 of 1: 5-methyltetrahydropteroyltriglutamate--homocysteine methyltransferase, gene metE (CC_0482), UniProt Q9AAW1, EC 2.1.1.14
  5-methyltetrahydropteroyltri-L-glutamate + L-homocysteine = tetrahydropteroyltri-L-glutamate + L-methionine [RHEA:21196]
  Cofactors: Zn(2+)
  Function: Catalyzes the transfer of a methyl group from 5-methyltetrahydrofolate to homocysteine resulting in methionine formation.
  Evidence for the pathway: by sequence model

Sub-pathway: O-acetyl-L-homoserine from L-homoserine
Step 1 of 1: Homoserine O-acetyltransferase, gene metXA (CC_0525), UniProt Q9AAS1, EC 2.3.1.31
  L-homoserine + acetyl-CoA = O-acetyl-L-homoserine + CoA [RHEA:13701] PMID:28581482
  Location: Cytoplasm
  Evidence for the pathway: by sequence model

Pathway: L-methionine biosynthesis via de novo pathway (amino-acid biosynthesis) in Caulobacter vibrioides (strain ATCC 19089 / CIP 103742 / CB 15) (Caulobacter crescentus).
